Target: PPIB
Organism: Homo sapiens
Identifier: P23284
Protein name: Peptidyl-prolyl cis-trans isomerase B

Regulation collected from pathway and interaction resources:
Binding partners, no direction known: APOB [HPRD, SPIKE; PMID 12397072, 16713569]; DNM2 [HPRD, SPIKE; PMID 16169070, 16713569]; IRF3 [HPRD, InnateDB; PMID 15764595]; PDIA4 [IntAct, Lit-BM-17; PMID 22665516, 30021884]; PEX19 [HuRI, IntAct; PMID 25416956, 32296183]; PRL [HPRD, Lit-BM-17, SPIKE; PMID 10935542, 16713569]; SGTA [HuRI, IntAct; PMID 25416956, 32296183]; SGTB [HuRI, IntAct, SPIKE; PMID 21516116, 32296183, 16713569]; STAT5A [HPRD, SPIKE; PMID 11997457, 16713569]; UBQLN4 [HPRD, SPIKE; PMID 16713569]

Intercellular roles and location: extracellular, intracellular, secreted, transmembrane
NetPath pathways: Prolactin